Reaction: (13S)-edaxadiene (MNXM1093254) + diphosphate (MNXM11) = Tuberculosinyl diphosphate (MNXM1094244) + H2O (WATER)
Not balanced or not checked.
Compounds:
- (13S)-edaxadiene (MNXM1093254; biggM:isotbsinol_13S)
- diphosphate (MNXM11; chebi:33019), HO7P2, charge -3, SMILES [H]OP(=O)([O-])OP(=O)([O-])[O-]
- Tuberculosinyl diphosphate (MNXM1094244; biggM:tbsinyldp)
- H2O (WATER; mnx:WATER), H2O, charge 0, SMILES [H]O[H]

The same reaction in each source database:
- BiGG: Diphosphate + (13S)-edaxadiene = H2O H2O + Tuberculosinyl diphosphate

Names: Tuberculosinyl diphosphate diphosphohydrolase (isotuberculosinol forming)

Source identifiers: BiGG TBSNLS2
MetaNetX MNXR162909
